compound 9 [PMID: 3514912]
Type: synthetic organic

Targets:
1. acrosin [ACR] (inhibitor, inhibition; pIC50 8.5; human; PMID 3514912)
2. serine protease 1 [PRSS1] (inhibitor, inhibition; pIC50 7.7; human; PMID 3514912)